# WD repeat and FYVE domain-containing protein 4
KEGG ortholog K24777
Symbol: WDFY4

[Functional classification]
- KEGG Orthology (KO) > Brite Hierarchies > Protein families: genetic information processing > Membrane trafficking
- Membrane trafficking > Autophagy > Other autophagy associated proteins > Others

[Genes in model organisms]
- Homo sapiens (human): WDFY4
- Mus musculus (house mouse): Wdfy4
- Rattus norvegicus (rat): Wdfy4
- Danio rerio (zebrafish): wdfy4

[References]
- Kochi Y et al. Splicing variant of WDFY4 augments MDA5 signalling and the risk of clinically amyopathic dermatomyositis. Ann Rheum Dis 77:602-611 (2018) doi:10.1136/annrheumdis-2017-212149
